SBML model, repository egonw/lipidmaps-wp-curation: WP5354

Publication: PMID 30042199

This pathway is inspired by the LipidMaps, Sterol lipids expended pathway display (https://lipidmaps.org/pathway/pathways_maps) and extended with Scheme 1 from Acimovic et al 2013. Literature suggests that cholesterol synthesis preferentially starts with the Bloch pathway, however there is a shift to the Kandutsch-Russell part via lathosterol from Bae et al, 1997. Dashed lines indicate that multiple steps are involved to create the final product. Ergosterol biosynthesis in yeast
[CONVERSION:ida256d51e] Interaction is not connected [CONVERSION:idd2a867d9] Interaction is not connected [CONVERSION:a92d2] Interaction is not connected [CONVERSION:b47b7] Interaction is not connected [CATALYSIS:id93322e80] Interaction edge is invalid (one end is not connected). [CATALYSIS:id22a49c42] Interaction edge is invalid (one end is not connected). [CATALYSIS:id7690f21] Interaction edge is invalid (one end is not connected). [CATALYSIS:ide1f6c7fb] Interaction edge is invalid (one end is not connected). [Complex:b6286] Empty element is invalid [Complex:ae0aa] Empty element is invalid [Complex:a7a65] Empty element is invalid


Species
- IPP: symbol species_0; initial 0
- Mevalonic acid: symbol species_1; initial 0
- ERG8: symbol species_2; initial 0; UniProt P24521 ERG8
- 4α-hydroxymethyl-
5α-cholesta-8,24-dien-3β-ol: symbol species_3; initial 0
- HMG2: symbol species_4; initial 0; UniProt P12684 HMG2
- 4α-carboxyzymosterol: symbol species_5; initial 0
- IDI1: symbol species_6; initial 0; UniProt P15496 IDI1
- ERG24: symbol species_7; initial 0; UniProt P32462 ERG24
- a0779: symbol species_8; initial 0
- ERG5: symbol species_9; initial 0; UniProt P54781 ERG5
- Squalene: symbol species_10; initial 0
- ERG26: symbol species_11; initial 0; UniProt P53199 ERG26
- ERG10: symbol species_12; initial 0; UniProt P41338 ERG10
- Fecosterol: symbol species_13; initial 0. aka 24-dehydrolathosterol
- ERG27: symbol species_14; initial 0; UniProt Q12452 ERG27
- ERG4: symbol species_15; initial 0; UniProt P25340 ERG4
- ERG11: symbol species_16; initial 0; UniProt P10614 ERG11
- ERG3: symbol species_17; initial 0; UniProt P32353 ERG3
- 4α-formyl-4β-methyl-
5α-cholesta-8,24-dien-3β-ol: symbol species_18; initial 0
- Episterol: symbol species_19; initial 0
- cf9f1: symbol species_20; initial 0
- PreSqualene-PP: symbol species_21; initial 0. Annotated while assuming this compound is actually presqualene-diphosphate
- Eburicol: symbol species_22; initial 0
- ERG19: symbol species_23; initial 0; UniProt P32377 MVD1
- HMG1: symbol species_24; initial 0; UniProt P12683 HMG1
- ergosta-5,7,22,24(28)-tetraen-3beta-ol : symbol species_25; initial 0
- Squalene-2,3-epoxide: symbol species_26; initial 0
- Mevalonate-5-PP: symbol species_27; initial 0
- Mevalonate-5-P: symbol species_28; initial 0
- 32-Oxolanosterol: symbol species_29; initial 0
- 3-keto-4alpha-methyl-zymosterol: symbol species_30; initial 0
- 4,4-dimethylzymosterol: symbol species_31; initial 0
- ERG6: symbol species_32; initial 0; UniProt P25087 ERG6
- Zymosterone: symbol species_33; initial 0
- Zymosterol: symbol species_34; initial 0
- Ggps1: symbol species_35; initial 0; GeneID 14593
- Dimethylallyl-PP: symbol species_36; initial 0
- 4,4-dimethylcholesta-8,11,24-trienol: symbol species_37; initial 0
- b514b: symbol species_38; initial 0
- 5-dehydroepisterol : symbol species_39; initial 0
- Geranyl-PP: symbol species_40; initial 0
- Lanosterol: symbol species_41; initial 0
- ERG7: symbol species_42; initial 0; UniProt P38604 ERG7
- c731c: symbol species_43; initial 0
- Isopentenyl-PP: symbol species_44; initial 0
- ERG13: symbol species_45; initial 0; UniProt P54839 ERG13
- 4α-formyl-5α-
cholesta-8,24-dien-3β-ol: symbol species_46; initial 0
- ERG9: symbol species_47; initial 0; UniProt P29704 ERG9
- HMG-CoA: symbol species_48; initial 0
- 4-methyl-4-carboxy
zymosterone: symbol species_49; initial 0. C12CC[C@@]3([H])C(C)(COOH)[C@@H](O)CC[C@]3(C)C=1CC[C@]1(C)[C@@]([H])([C@@](C)([H])CC/C=C(\C)/C)CC[C]21H
- Acetoacetyl-CoA: symbol species_50; initial 0
- 32-hydroxylanosterol: symbol species_51; initial 0
- ERG25: symbol species_52; initial 0; UniProt P53045 ERG25
- bf311: symbol species_53; initial 0
- Ergosterol: symbol species_54; initial 0
- ERG2: symbol species_55; initial 0; UniProt P32352 ERG2
- Acetyl-CoA: symbol species_56; initial 0
- ERG1: symbol species_57; initial 0; UniProt P32476 ERG1
- aca3c: symbol species_58; initial 0
- 4α-hydroxymethyl-4β-methyl-
5α-cholesta-8,24-dien-3β-ol: symbol species_59; initial 0
- ERG12: symbol species_60; initial 0; UniProt P07277 ERG12
- Farnesyl-PP: symbol species_61; initial 0
- 4alpha-methyl zymosterol: symbol species_62; initial 0. C12CC[C@@]3([H])C(C)[C@@H](O)CC[C@]3(C)C=1CC[C@]1(C)[C@@]([H])([C@@](C)([H])CC/C=C(\C)/C)CC[C]21H

Reactions
1. ide11034da (biochemical reaction): ergosta-5,7,22,24(28)-tetraen-3beta-ol  => Ergosterol
   catalyst: ERG4
   rhea 18503
   EC:1.3.1.71
2. id21be714f (biochemical reaction): 4α-formyl-4β-methyl-
5α-cholesta-8,24-dien-3β-ol => 4-methyl-4-carboxy
zymosterone
   catalyst: ERG25
   rhea 47069, PMID 23583456
   EC:1.14.18.9
3. id73111287 (biochemical reaction): Zymosterone => Zymosterol
   catalyst: ERG27
   rhea 33460
   EC:1.1.1.270
4. id52f0d840 (biochemical reaction): Dimethylallyl-PP => Geranyl-PP
   catalyst: Ggps1
   rhea 22409
   EC:2.5.1.1
5. id3a9081b8 (biochemical reaction): Mevalonate-5-P => Mevalonate-5-PP
   catalyst: ERG8
   rhea 16342
   EC:2.7.4.2
6. id6ad03ab (biochemical reaction): Squalene => Squalene-2,3-epoxide
   catalyst: ERG1
   rhea 25283
   EC:1.14.14.17
7. id2ae1dd57 (biochemical reaction): Mevalonate-5-PP => Isopentenyl-PP
   catalyst: ERG19
   rhea 23733
   EC:4.1.1.33
8. idd1adf419 (biochemical reaction): 32-hydroxylanosterol => 32-Oxolanosterol
   catalyst: ERG11
   EC:1.14.14.154
9. id874dcb8d (biochemical reaction): Fecosterol => Episterol
   catalyst: ERG2
   rhea 33436
10. id861a2160 (biochemical reaction): 3-keto-4alpha-methyl-zymosterol => 4alpha-methyl zymosterol
   catalyst: ERG27
   rhea 36380
   EC:1.1.1.270
11. id7876c265 (biochemical reaction): Isopentenyl-PP => Dimethylallyl-PP
   catalyst: IDI1
   rhea 23285
   EC:5.3.3.2
12. id5306bb6a (biochemical reaction): 32-Oxolanosterol => 4,4-dimethylcholesta-8,11,24-trienol
   catalyst: ERG11
   EC:1.14.14.154
13. idf345d5ea (biochemical reaction): Zymosterol => Fecosterol
   catalyst: ERG6
   rhea 34000
   EC:2.1.1.41
14. id482fbab5 (biochemical reaction): Lanosterol => 32-hydroxylanosterol
   catalyst: ERG11
   EC:1.14.14.154
15. id38ead5e7 (biochemical reaction): 4,4-dimethylzymosterol => 4α-hydroxymethyl-4β-methyl-
5α-cholesta-8,24-dien-3β-ol
   catalyst: ERG25
   rhea 47061, PMID 23583456
   EC:1.14.18.9
16. id8a84238a (biochemical reaction): Geranyl-PP => Farnesyl-PP
   catalyst: Ggps1
   rhea 19362
   EC:2.5.1.10
17. idabfebcbe (biochemical reaction): 4α-hydroxymethyl-4β-methyl-
5α-cholesta-8,24-dien-3β-ol => 4α-formyl-4β-methyl-
5α-cholesta-8,24-dien-3β-ol
   catalyst: ERG25
   rhea 47065, PMID 23583456
   EC:1.14.18.9
18. id904be5f5 (biochemical reaction): 4-methyl-4-carboxy
zymosterone => 3-keto-4alpha-methyl-zymosterol
   catalyst: ERG26
   rhea 33448
   EC:1.1.1.170
19. b4ade (biochemical reaction): PreSqualene-PP => Squalene
   catalyst: ERG9
   rhea 22229
   EC:2.5.1.103
20. id4410e3a0 (biochemical reaction): 5-dehydroepisterol  => ergosta-5,7,22,24(28)-tetraen-3beta-ol 
   catalyst: ERG5
   rhea 33468
   EC:1.14.19.41
21. ida58d2ffd (biochemical reaction): Acetyl-CoA => Acetoacetyl-CoA
   catalyst: ERG10
   rhea 21037
   EC:2.3.1.9
22. id5218a753 (biochemical reaction): Farnesyl-PP => PreSqualene-PP
   catalyst: ERG9
   rhea 22673
   EC:2.5.1.103
23. ide48aa9b2 (biochemical reaction): IPP => Geranyl-PP
   rhea 22409
   EC:2.5.1.1
24. idbf581684 (biochemical reaction): Mevalonic acid => Mevalonate-5-P
   catalyst: ERG12
   rhea 17066
   EC:2.7.1.36
25. id74927569 (biochemical reaction): Acetyl-CoA => HMG-CoA
   rhea 10189
   EC:2.3.3.10
26. idb494995e (biochemical reaction): Squalene-2,3-epoxide => Lanosterol
   catalyst: ERG7
   rhea 14622
   EC:5.4.99.7
27. id57690b3f (biochemical reaction): HMG-CoA => Mevalonic acid
   catalyst: aca3c
   rhea 15991
   EC:1.1.1.34
28. id244ff6c8 (biochemical reaction): IPP => Farnesyl-PP
   rhea 19362
   EC:2.5.1.10
29. id3a501cea (biochemical reaction): 4α-formyl-5α-
cholesta-8,24-dien-3β-ol => 4α-carboxyzymosterol
   catalyst: ERG25
   rhea 46481, PMID 23583456
   EC:1.14.18.9
30. id74e4bb64 (biochemical reaction): Episterol => 5-dehydroepisterol 
   catalyst: ERG3
   rhea 46561
   EC:1.14.19.20
31. ide48549e2 (biochemical reaction): Acetoacetyl-CoA => HMG-CoA
   catalyst: ERG13
   rhea 10189
   EC:2.3.3.10
32. idb0a2c672 (biochemical reaction): 4α-hydroxymethyl-
5α-cholesta-8,24-dien-3β-ol => 4α-formyl-5α-
cholesta-8,24-dien-3β-ol
   catalyst: ERG25
   rhea 46477, PMID 23583456
   EC:1.14.18.9
33. id8526d8f (biochemical reaction): 4α-carboxyzymosterol => Zymosterone
   catalyst: ERG26
   rhea 33456, PMID 23583456
   EC:1.1.1.170
34. id8cb11a5f (biochemical reaction): 4alpha-methyl zymosterol => 4α-hydroxymethyl-
5α-cholesta-8,24-dien-3β-ol
   catalyst: ERG25
   rhea 46473, PMID 23583456
   EC:1.14.18.9
35. idad096071 (biochemical reaction): 4,4-dimethylcholesta-8,11,24-trienol => 4,4-dimethylzymosterol
   catalyst: ERG24
   rhea 18563
   EC:1.3.1.70